Possible Homo sapiens genes, matched automatically to the figure's text: NLRP3, MMP2, MMP9, CBS, GLS2, MTOR, OTC, BCAT2, ARG2, PPM1K, ARG1, BCKDK, ASL

Caption: Major amino acid metabolic pathways involved in aortic diseases. This diagram illustrates key interconnected amino acid metabolic networks implicated in aortic pathologies. (a) Sulfur-containing amino acids (SCAAs) metabolism: Methionine (Met) is metabolized into homocysteine (Hcy) and hydrogen sulfide (H2S) via transsulfuration pathways. Elevated Hcy levels are linked to pro-inflammatory effects and upregulated matrix metalloproteinase (MMP-2/9). H2S exerts dual roles, with antioxidant and anti-inflammatory benefits, but also the potential to exacerbate neutrophil infiltration, impair vascular smooth muscle cell (VSMC) proliferation, and induce senescence, blunting compensatory aortic remodeling. (b) Arginine metabolism: Arginine serves as the substrate for endothelial nitric oxide synthase (eNOS), generating nitric oxide (NO), which mediates vasodilation and inhibits VSMC proliferation. Dysregulation involves the accumulation of asymmetric dimethylarginine (ADMA) due to diminished dimethylarginine dimethylaminohydrolase (DDAH) activity, arginase upregulation, and endothelial nitric oxide synthase (eNOS) uncoupling. De novo synthesis from citrulline via argininosuccinate synthase (ASS) and argininosuccinate lyase (ASL) links to glutamine (Gln), which offers protective effects against abdominal aortic aneurysm (AAA) by reducing VSMC apoptosis, M1 macrophage activation, oxidative stress, and extracellular matrix (ECM) degradation. (c) Gln and glutamate (Glu) metabolism: Gln, the most abundant amino acid in circulation, is synthesized mainly in skeletal muscle using circulating Glu as a substrate, while the liver produces Glu by deaminating Gln via glutaminase-2 (GLS2). A high plasma Gln/Glu ratio (GGR) was traditionally considered cardioprotective. However, GLS2 deficiency paradoxically elevates GGR yet accelerates atherosclerosis by promoting dysregulated ECM remodeling and arterial stiffness. (d) Branched-chain amino acids (BCAAs) metabolism: Aortic BCAAs catabolic defect results from the inhibitory phosphorylation of BCKD E1 subunit alpha (BCKDHA) by branched-chain α-ketoacid dehydrogenase kinase (BCKDK). This leads to oxidative stress damage and inflammatory cell infiltration via hyperactivated mTOR signaling, highlighting BCKDK and mTOR as potential therapeutic targets. This figure was created with Biorender.com
Paper: Metabolic reprogramming in aortic diseases: insights from metabolomics and therapeutic opportunities. Yingjie Liu, et al. Med Rev (2021). 2026 Mar 20;6(2). PMC13134699, F2
Pathway figure: Major amino acid metabolic pathways involved in aortic diseases
